1-nonadecene (cpd24224) in ModelSEED biochemistry

formula C19H38, charge 0, mass 266.0; SMILES C=CCCCCCCCCCCCCCCCCC; InChIKey NHLUYCJZUXOUBX-UHFFFAOYSA-N

MetaCyc CPD-14220

Formed in:
- H2O2 + H+ + Arachidic acid => 2 H2O + CO2 + 1-nonadecene (rxn23496)
- 4 H+ + Malonyl-CoA + Stearoyl-[acyl-carrier protein] <=> CoA + 2 CO2 + ACP + 1-nonadecene (rxn23515, EC 2.3.1.-)
- H+ + Malonyl-CoA + Stearoyl-[acyl-carrier protein] + Donor-H2 <=> CoA + 2 CO2 + ACP + Acceptor + 1-nonadecene (rxn59478)